MNXR180781: oleate desaturase (18:1(9Z)/18:2(9Z,12Z)) (PE)

Reaction: 2 NADH + O2 + phosphatidylethanolamine (18:1(9Z)/18:1(9Z)) = Phosphatidylethanolamine (18:1(9Z)/18:2(9Z,12Z)) + 2 NAD(+) + 2 H2O
Not balanced or not checked.

The same reaction in each source database:
- ModelSEED rxn35018 (oleate desaturase (18:1(9Z)/18:2(9Z,12Z)) (PE); R_PEDS1819Z1829Z12Z): 2 NADH + O2 + 2 H+ + phosphatidylethanolamine (18:1(9Z)/18:1(9Z)) = 2 H2O + 2 NAD + phosphatidylethanolamine (18:1(9Z)/18:2(9Z,12Z))
